Organism: Homo sapiens
Location: Membrane; Multi-pass membrane protein (Potential)
General function: Involved in phospholipid biosynthetic process
Specific function: Incorporates a polar amino acid serine into membranes and facilitates the synthesis of two serine-derived lipids, phosphatidylserine and sphingolipids
Domains: Serinc (PF03348)

Associated metabolites:
PS(16:0/16:0); PS(18:0/18:1(9Z)); PS(18:0/20:0); PS(18:0/20:4(8Z,11Z,14Z,17Z)); PS(18:0/22:5(7Z,10Z,13Z,16Z,19Z)); PS(18:0/22:6(4Z,7Z,10Z,13Z,16Z,19Z)); PS(14:0/14:0); PS(14:0/14:1(9Z)); PS(14:0/16:0); PS(14:0/16:1(9Z)); PS(14:0/18:0); PS(14:0/18:1(9Z)); PS(14:0/18:2(9Z,12Z)); PS(14:0/18:3(9Z,12Z,15Z)); PS(14:0/20:3(8Z,11Z,14Z)); PS(14:0/20:4(5Z,8Z,11Z,14Z)); PS(14:0/22:6(4Z,7Z,10Z,13Z,16Z,19Z)); PS(14:1(9Z)/14:0); PS(14:1(9Z)/14:1(9Z)); PS(14:1(9Z)/16:0); PS(14:1(9Z)/16:1(9Z)); PS(14:1(9Z)/18:0); PS(14:1(9Z)/18:1(9Z)); PS(14:1(9Z)/18:2(9Z,12Z)); PS(14:1(9Z)/18:3(9Z,12Z,15Z)); PS(14:1(9Z)/20:3(8Z,11Z,14Z)); PS(14:1(9Z)/20:4(5Z,8Z,11Z,14Z)); PS(14:1(9Z)/22:6(4Z,7Z,10Z,13Z,16Z,19Z)); PS(16:0/14:0); PS(16:0/14:1(9Z)); PS(16:0/16:1(9Z)); PS(16:0/18:0); PS(16:0/18:1(9Z)); PS(16:0/18:2(9Z,12Z)); PS(16:0/18:3(9Z,12Z,15Z)); PS(16:0/20:3(8Z,11Z,14Z)); PS(16:0/20:4(5Z,8Z,11Z,14Z)); PS(16:0/22:6(4Z,7Z,10Z,13Z,16Z,19Z)); PS(16:1(9Z)/14:0); PS(16:1(9Z)/14:1(9Z)); PS(16:1(9Z)/16:0); PS(16:1(9Z)/16:1(9Z)); PS(16:1(9Z)/18:0); PS(16:1(9Z)/18:1(9Z)); PS(16:1(9Z)/18:2(9Z,12Z)); PS(16:1(9Z)/18:3(9Z,12Z,15Z)); PS(16:1(9Z)/20:3(8Z,11Z,14Z)); PS(16:1(9Z)/20:4(5Z,8Z,11Z,14Z)); PS(16:1(9Z)/22:6(4Z,7Z,10Z,13Z,16Z,19Z)); PS(18:0/14:0); PS(18:0/14:1(9Z)); PS(18:0/16:0); PS(18:0/16:1(9Z)); PS(18:0/18:0); PS(18:0/18:2(9Z,12Z)); PS(18:0/18:3(9Z,12Z,15Z)); PS(18:0/20:3(8Z,11Z,14Z)); PS(18:0/20:4(5Z,8Z,11Z,14Z)); PS(18:1(9Z)/14:0); PS(18:1(9Z)/14:1(9Z)); PS(18:1(9Z)/16:0); PS(18:1(9Z)/16:1(9Z)); PS(18:1(9Z)/18:0); PS(18:1(9Z)/18:1(9Z)); PS(18:1(9Z)/18:2(9Z,12Z)); PS(18:1(9Z)/18:3(9Z,12Z,15Z)); PS(18:1(9Z)/20:3(8Z,11Z,14Z)); PS(18:1(9Z)/20:4(5Z,8Z,11Z,14Z)); PS(18:1(9Z)/22:6(4Z,7Z,10Z,13Z,16Z,19Z)); PS(18:2(9Z,12Z)/14:0); PS(18:2(9Z,12Z)/14:1(9Z)); PS(18:2(9Z,12Z)/16:0); PS(18:2(9Z,12Z)/16:1(9Z)); PS(18:2(9Z,12Z)/18:0); PS(18:2(9Z,12Z)/18:1(9Z)); PS(18:2(9Z,12Z)/18:2(9Z,12Z)); PS(18:2(9Z,12Z)/18:3(9Z,12Z,15Z)); PS(18:2(9Z,12Z)/20:3(8Z,11Z,14Z)); PS(18:2(9Z,12Z)/20:4(5Z,8Z,11Z,14Z)); PS(18:2(9Z,12Z)/22:6(4Z,7Z,10Z,13Z,16Z,19Z)); PS(18:3(9Z,12Z,15Z)/14:0); PS(18:3(9Z,12Z,15Z)/14:1(9Z)); PS(18:3(9Z,12Z,15Z)/16:0); PS(18:3(9Z,12Z,15Z)/16:1(9Z)); PS(18:3(9Z,12Z,15Z)/18:0); PS(18:3(9Z,12Z,15Z)/18:1(9Z)); PS(18:3(9Z,12Z,15Z)/18:2(9Z,12Z)); PS(18:3(9Z,12Z,15Z)/18:3(9Z,12Z,15Z)); PS(18:3(9Z,12Z,15Z)/20:3(8Z,11Z,14Z)); PS(18:3(9Z,12Z,15Z)/20:4(5Z,8Z,11Z,14Z)); PS(18:3(9Z,12Z,15Z)/22:6(4Z,7Z,10Z,13Z,16Z,19Z)); PS(20:3(8Z,11Z,14Z)/14:0); PS(20:3(8Z,11Z,14Z)/14:1(9Z)); PS(20:3(8Z,11Z,14Z)/16:0); PS(20:3(8Z,11Z,14Z)/16:1(9Z)); PS(20:3(8Z,11Z,14Z)/18:0); PS(20:3(8Z,11Z,14Z)/18:1(9Z)); PS(20:3(8Z,11Z,14Z)/18:2(9Z,12Z)); PS(20:3(8Z,11Z,14Z)/18:3(9Z,12Z,15Z)); PS(20:3(8Z,11Z,14Z)/20:3(8Z,11Z,14Z)); PS(20:3(8Z,11Z,14Z)/20:4(5Z,8Z,11Z,14Z)); PS(20:3(8Z,11Z,14Z)/22:6(4Z,7Z,10Z,13Z,16Z,19Z)); PS(20:4(5Z,8Z,11Z,14Z)/14:0); PS(20:4(5Z,8Z,11Z,14Z)/14:1(9Z)); PS(20:4(5Z,8Z,11Z,14Z)/16:0); PS(20:4(5Z,8Z,11Z,14Z)/16:1(9Z)); PS(20:4(5Z,8Z,11Z,14Z)/18:0); PS(20:4(5Z,8Z,11Z,14Z)/18:1(9Z)); PS(20:4(5Z,8Z,11Z,14Z)/18:2(9Z,12Z)); PS(20:4(5Z,8Z,11Z,14Z)/18:3(9Z,12Z,15Z)); PS(20:4(5Z,8Z,11Z,14Z)/20:3(8Z,11Z,14Z)); PS(20:4(5Z,8Z,11Z,14Z)/20:4(5Z,8Z,11Z,14Z)); PS(20:4(5Z,8Z,11Z,14Z)/22:6(4Z,7Z,10Z,13Z,16Z,19Z)); PS(22:6(4Z,7Z,10Z,13Z,16Z,19Z)/14:0); PS(22:6(4Z,7Z,10Z,13Z,16Z,19Z)/14:1(9Z)); PS(22:6(4Z,7Z,10Z,13Z,16Z,19Z)/16:0); PS(22:6(4Z,7Z,10Z,13Z,16Z,19Z)/16:1(9Z)); PS(22:6(4Z,7Z,10Z,13Z,16Z,19Z)/18:0); PS(22:6(4Z,7Z,10Z,13Z,16Z,19Z)/18:1(9Z)); PS(22:6(4Z,7Z,10Z,13Z,16Z,19Z)/18:2(9Z,12Z)); PS(22:6(4Z,7Z,10Z,13Z,16Z,19Z)/18:3(9Z,12Z,15Z)); PS(22:6(4Z,7Z,10Z,13Z,16Z,19Z)/20:3(8Z,11Z,14Z)); PS(22:6(4Z,7Z,10Z,13Z,16Z,19Z)/20:4(5Z,8Z,11Z,14Z)); PS(22:6(4Z,7Z,10Z,13Z,16Z,19Z)/22:6(4Z,7Z,10Z,13Z,16Z,19Z))

Gene Ontology:
Component: cell part; membrane

References:
PMID 15489334, PMID 16572171, PMID 16120614

Protein: Serine incorporator 4 (gene SERINC4, UniProt A6NH21, HMDBP10992, locus 15q15.3)